lanosterol ester, yeast-specific (cpd16885) in ModelSEED biochemistry

formula C1697H2999O101, charge 0

BiGG lanostest_SC

Formed in:
- 0.02 Palmitoyl-CoA + 0.03 strcoa + 0.01 Lanosterol + 0.015 Myristoyl-CoA + 0.655 Hexadecenoyl-CoA + 0.01 Hexacosanoyl-CoA + 0.27 Octadecenoyl-CoA <=> CoA + 0.935 H+ + 0.01 lanosterol ester, yeast-specific (rxn13335)
Consumed in:
- H2O + 0.01 lanosterol ester, yeast-specific <=> H+ + 0.02 Palmitate + 0.03 ocdca + 0.01 Lanosterol + 0.015 Myristic acid + 0.655 hexadecenoate + 0.01 hexacosanoate + 0.27 octadecenoate (rxn13336)